Organism: Homo sapiens

Complexes listed under this subunit:
[this subunit], PTEN [PDB; PDB:4o1v]
[this subunit], PDX1 [PDB; PDB:6f8f]
[this subunit] x2, GMNN x2 [PDB; PDB:7klz]
[this subunit], MYD88 [PDB, hu.MAP, hu.MAP2; PDB:9hfv]
[this subunit] x2 [PDB; PDB:3ivq, PDB:8dws, PDB:9ouw, PDB:3hqi, PDB:4j8z, PDB:3htm, PDB:9out, PDB:7d3d]

Subunit: SPOP